Organism: Homo sapiens

Regulation collected from pathway and interaction resources:
AR (Androgen receptor) regulates transcription of [this gene product] [HTRIdb; PMID 20610535]
ESR2 (Estrogen receptor beta) regulates transcription of [this gene product] [PAZAR; PMID 21235772]
SMARCA4 (SWI/SNF-related matrix-associated actin-dependent regulator of chromatin subfamily A member 4) regulates transcription of [this gene product] [PAZAR; PMID 19505939]
Binding partners, no direction known: DNAJA3 [HPRD, SPIKE; PMID 16189514, 17145710]; EWSR1 [HPRD, SPIKE; PMID 16189514, 17145710]; GRN [HPRD, IntAct, SPIKE; PMID 16189514, 32814053, 17145710]; HPCAL4 [HuRI, IntAct; PMID 25416956, 32296183]; MAD1L1 [HPRD, SPIKE; PMID 16189514, 17145710]; VSNL1 [HPRD, HuRI, IntAct, SPIKE; PMID 16189514, 25416956, 32296183, 17145710]

Intercellular roles and location: intracellular

Target: FAM131C
Identifier: Q96AQ9
Protein name: Protein FAM131C